PSIP1 (Homo sapiens): relations recorded in Comparative Toxicogenomics Database
Pathway Commons computed the links between genes from records about chemicals. Many just mean that two genes share a chemical or a treatment in the cited papers.

PSIP1 has its expression controlled by FGF2 [PMID 37664457]; NOG [PMID 27188386].
PSIP1 has its state changed by MUC1 [PMID 19715609, 30041514]; OGA.
PSIP1 is affected by (-)-epigallocatechin 3-gallate [PMID 22079256]; 17beta-estradiol [PMID 19167446]; 4,4'-sulfonyldiphenol [PMID 34186270]; 5-aza-2'-deoxycytidine [PMID 17330099]; Bisphenol B [PMID 34186270]; Docetaxel [PMID 19715609]; Enterolactone [PMID 19167446]; FR900359 [PMID 37730182]; N(alpha)-methyl-L-tryptophan [PMID 31054353]; Resveratrol [PMID 19167446]; Selenium [PMID 19244175]; aflatoxin B1 [PMID 27153756]; aflatoxin M1 [PMID 30928695]; all-trans-retinoic acid [PMID 21934132, 33167477]; amiodarone [PMID 19774075]; aristolochic acid A [PMID 33212167]; azoxystrobin [PMID 33512557]; benzo[a]pyrene [PMID 19770486, 21632981, 30157460]; benzo[a]pyrene diol epoxide I [PMID 20018196]; bis(2-ethylhexyl) phthalate [PMID 31163220]; bisphenol A [PMID 37567409]; bisphenol F [PMID 34186270]; caffeine [PMID 35688186]; cobalt dichloride [PMID 19320972, 19376846]; coumarin [PMID 35688186].
PSIP1 is affected by coumestrol [PMID 19167446]; cyclosporin A [PMID 20106945, 27989131]; dicrotophos [PMID 28302478]; dorsomorphin [PMID 27188386]; doxorubicin [PMID 29803840]; enzyme inhibitor [PMID 23301498]; fulvestrant [PMID 31601247]; ivermectin [PMID 32959892]; methylarsonous acid [PMID 24625837]; paracetamol [PMID 22230336]; phenylmercury acetate [PMID 26272509, 27188386]; picoxystrobin [PMID 33512557]; potassium chromate [PMID 22079256]; potassium dichromate [PMID 23718831]; quercetin [PMID 21632981, 35688186]; ribonucleotide; rifampicin [PMID 24552687]; rotenone [PMID 33512557]; sodium arsenite [PMID 34032870]; sunitinib [PMID 31533062]; tert-butyl hydroperoxide [PMID 15336504]; valproic acid [PMID 23179753, 25979313, 28001369, 29154799]; vorinostat [PMID 17330099].